# mleN to mleA operon

Organism: Bacillus subtilis 168
Source: SubtiWiki

Genes in order:
1. mleN (BSU_23560): malate-H+/Na+-lactate antiporter
2. mleA (BSU_23550): NAD+-dependent malate dehydrogenase

Repressed by: ansR, ccpA
Transcription repression: ansR
Sigma factor: sigA
